Reaction: CDP + FMN = CTP + 2 H(+) + riboflavin
Mass and charge balanced.
Compounds:
- CDP (MNXM1102191; chebi:58069), C9H12N3O11P2, charge -3, SMILES NC1=NC(=O)N([C@@H]2O[C@H](COP(=O)([O-])OP(=O)([O-])[O-])[C@@H](O)[C@H]2O)C=C1
- FMN (MNXM1364147; chebi:17621), C17H21N4O9P, charge 0, SMILES CC1=C(C)C=C2C(=C1)N=C1C(=O)NC(=O)N=C1N2C[C@H](O)[C@H](O)[C@H](O)COP(=O)(O)O
- CTP (MNXM1103718; chebi:37563), C9H12N3O14P3, charge -4, SMILES NC1=NC(=O)N([C@@H]2O[C@H](COP(=O)([O-])OP(=O)([O-])OP(=O)([O-])[O-])[C@@H](O)[C@H]2O)C=C1
- H(+) (MNXM1; mnx:PROTON), H, charge 1, SMILES [H+]
- riboflavin (MNXM270; chebi:57986), C17H19N4O6, charge -1, SMILES CC1=C(C)C=C2C(=C1)N=C1C(=O)[N-]C(=O)N=C1N2C[C@H](O)[C@H](O)[C@H](O)CO

The same reaction in each source database:
- KEGG: CTP + Riboflavin <=> CDP + FMN
- ModelSEED: CTP + Riboflavin = FMN + CDP
- VMH: Riboflavin + CTP => h + FMN + CDP

Names: CTP:riboflavin 5'-phosphotransferase; CTP-dependent riboflavin kinase; Methanocaldococcus jannaschii Mj0056; Mj0056; R08574
EC numbers: 2.7.1.161 (CTP-dependent riboflavin kinase)
Source identifiers: KEGG R08574, ModelSEED rxn14039, VMH RBF5PT
MetaNetX MNXR198724
